METTL17 (methyltransferase like 17)
Signalling relations curated in SPIKE. Organism: Homo sapiens.

- Interacts with: ATXN1 (Y2H) [PMID 16713569, 17145710]; MDFI (Y2H) [PMID 17145710]